Pathway: AMP biosynthesis via salvage pathway
Organism: Chlamydia trachomatis serovar L2b (strain UCH-1/proctitis)

Class: Purine metabolism

Sub-pathway: AMP from ADP
Step 1 of 1: Adenylate kinase, gene adk (CTLon_0379), UniProt B0BBB5, EC 2.7.4.3
  AMP + ATP = 2 ADP [RHEA:12973]
  Location: Cytoplasm
  Evidence for the pathway: by sequence model
